Methionine Metabolism in Homo sapiens
Subsystem of iAB_RBC_283, a genome-scale metabolic model of Homo sapiens. It holds 3 reactions and 4 genes.

- ATP + H2O + L-Methionine => S-Adenosyl-L-methionine + Phosphate + Diphosphate in the cytosol. Methionine adenosyltransferase (EC 2.5.1.6), encoded by Mat2ab1 or MAT1A or Mat2ab2.
- S-Adenosyl-L-methionine + Band membrane protein (universal, erythrocyte -> 2.1,3,4.1) <=> S-Adenosyl-L-homocysteine + Band membrane protein (methylated, universal, erythrocyte -> 2.1,3,4.1) + H+ in the cytosol. Band membrane protein-methyltransferase, no gene assigned.
- S-Adenosyl-L-homocysteine + H2O <=> Adenosine + L-Homocysteine in the cytosol. Adenosylhomocysteinase (EC 3.3.1.1), encoded by AHCY.